pet (ZFIN:ZDB-GENE-070117-2256)
Organism: Danio rerio
Type: Gene Ontology causal activity model

Annotated activities:
- ZDB-GENE-070117-2256 acts causally upstream of or within developmental pigmentation [mutant phenotype: PMID 9007256]